A human disease entry

Genes
- (GM1G) GLB1 (galactosidase beta 1)
- (GM2G1) HEXA (hexosaminidase subunit alpha)
- (GM2G2) HEXB (hexosaminidase subunit beta)
- (GM2AB) GM2A (ganglioside GM2 activator)

Pathways
- Lysosome (hsa04142)
- Glycosaminoglycan degradation (hsa00531)
- Other glycan degradation (hsa00511)
- Glycosphingolipid biosynthesis - ganglio series (hsa00604)

This disease is Gangliosidosis.
KEGG disease H00426
Category: Inherited metabolic disorder, Lysosomal disease

Defects in the degradation of ganglioside is a group of autosomal recessive lysosomal storage diseases caused by deficient activities of enzymes or their activators that play important roles in the degradation of ganglioside. The lack of a single enzyme leads to the complete blockage of the catabolic chain and results in the accumulation of undegraded substrates such as keratan sulfate, gangliosides, glucosylceramide and glycopeptides in neurons and skeletal tissues. Deficiency of the GM2 activator protein causes the AB variant of GM2 gangliosidosis.

Parent group
- Sphingolipidosis
- Lysosomal storage disease

Subgroups
- GM1 gangliosidosis
- GM2 gangliosidoses

Classification
- Human diseases in ICD-11 classification > 05 Endocrine, nutritional or metabolic diseases > Metabolic disorders > Inborn errors of metabolism > 5C56  Lysosomal diseases

Cross-references
- ICD-11: 5C56.00
- MeSH: D005733

References
- Hofer D et al. GM1 gangliosidosis and Morquio B disease: expression analysis of missense mutations affecting the catalytic site of acid beta-galactosidase. Hum Mutat 30:1214-21 (2009) PMID:19472408 [GLB1]
- Myerowitz R et al. Molecular pathophysiology in Tay-Sachs and Sandhoff diseases as revealed by gene expression profiling. Hum Mol Genet 11:1343-50 (2002) PMID:12019216 [GM2]
- Neufeld EF. Natural history and inherited disorders of a lysosomal enzyme, beta-hexosaminidase. J Biol Chem 264:10927-30 (1989) PMID:2525553 [HEXA, HEXB]
- Schroder M et al. Molecular genetics of GM2-gangliosidosis AB variant: a novel mutation and expression in BHK cells. Hum Genet 92:437-40 (1993) PMID:8244332 [GM2A]
